Category: Carnitine biosynthesis
Organism: Homo sapiens
Source: UniProt keyword, keyword

Members (2):
- BBOX1, TMLHE